Reactions and enzymes of one metabolic pathway
- cytosine deaminase (EC 3.5.4.1) [Saccharomyces cerevisiae S288C FCY1; Escherichia coli K-12 codA]; guanine deaminase (EC 3.5.4.3) [Homo sapiens GDA; Mus musculus Gda; Saccharomyces cerevisiae S288C GUD1; Escherichia coli K-12 guaD; Bacillus subtilis subsp. subtilis str. 168 guaD]: cytosine + H2O = uracil + NH3
   note: natural substrates
   ids: KEGG R00974; MetaCyc CYTDEAM-RXN; BRENDA BR22732
Gene names in square brackets are Swiss-Prot proteins with that EC number.

Pathway: pyrimidine nucleobases salvage II (MetaCyc pathway; reactions matched in BKMS-react)